N-(2-(4-bromocinnamylamino)ethyl)-5-isoquinolinesulfonamide
Xenopus laevis, Comparative Toxicogenomics Database, MeSH C063509

Effects on cell and tissue processes:
- N-(2-(4-bromocinnamylamino)ethyl)-5-isoquinolinesulfonamide inhibits the reaction [Ivermectin results in increased pigmentation], in Tissues (PMID 26443706)
